Automatic matches of the figure's words to Homo sapiens gene names (unchecked): HDAC9, HDAC4, WNT1, WNT2

Caption: Regulation of Mef2 is complex. Mef2 expression is induced by myogenin, and Mef2 protein induces myogenein and its own expression. Mef2 also regulates genes necessary for muscle differentiation and the microRNA miR-1. miR-1, in turn, inhibits the histone deacetylase HDAC4 from repressing Mef2, allowing increased Mef2 expression. Mef2 also induces HDAC9 and miR-92b, which work to negatively repress Mef2 expression and Mef2 activator function, respectively. The upper panel in blue describes known Mef2 interactions in other systems. The lower panel in pink highlights a role for SmMef2 in the regulation of SmWnt1 and SmWnt2, and in SmMef2 autoregulation in schistosomes as described in this report.
Paper: Polyethyleneimine Mediated DNA Transfection in Schistosome Parasites and Regulation of the WNT Signaling Pathway by a Dominant-Negative SmMef2. Shuang Liang, et al. PLoS Negl Trop Dis. 2013 Jul;7(7):e2332. PMC3723562, F7
Pathway figure: Polyethyleneimine Mediated DNA Transfection in Schistosome Parasites and Regulation of the WNT Signaling Pathway by a Dominant-Negative SmMef2
